mucolipin 3
KEGG ortholog K04994
Symbol: MCOLN3, TRPML3

## Pathways
  Calcium signaling pathway (map04020)
  Lysosome (map04142)

## Functional classification
  KEGG Orthology (KO) > Brite Hierarchies > Protein families: signaling and cellular processes > Ion channels
  Ion channels > Voltage-gated cation channels > Transient receptor potential channel (TRP)

## Genes in model organisms
  Homo sapiens (human): MCOLN3
  Mus musculus (house mouse): Mcoln3
  Drosophila melanogaster (fruit fly): CG42638, Trpml
  Caenorhabditis elegans (nematode): cup-5
  Rattus norvegicus (rat): Mcoln3
  Danio rerio (zebrafish): mcoln3b, mcoln3a

## Cross-references
  GO: 0005262
  TC: 1.A.5.3.2 1.A.5.3.4

## References
  Di Palma F et al. Mutations in Mcoln3 associated with deafness and pigmentation defects in varitint-waddler (Va) mice. Proc Natl Acad Sci U S A 99:14994-9 (2002) doi:10.1073/pnas.222425399
